ATP-driven transport in an organism that the file does not name
Subsystem of Published model iCB925, a genome-scale metabolic model of an organism that the file does not name. It holds 2 reactions and 39 genes.
The model file names no subsystems; reactions are grouped by the subsystem or pathway that their identifiers have in BiGG, VMH, KEGG or MetaCyc, so a group may be only a fragment of its pathway.

- atp [cytoplasm] + h2o [cytoplasm] + no3 [extracellular] -> adp [cytoplasm] + h [cytoplasm] + no3 [cytoplasm] + pi [cytoplasm]. NO3abc, encoded by Cbei_0611 or Cbei_0616 or Cbei_0604 or Cbei_0877 or Cbei_1038 or Cbei_1941 or Cbei_2091 or Cbei_3332 or Cbei_0614 or Cbei_0615 or Cbei_0935 or Cbei_1039 or Cbei_1939 or Cbei_1940 or Cbei_2090 or Cbei_3333 or Cbei_0606 or Cbei_0610 or Cbei_0934 or Cbei_1040 or Cbei_1938 or Cbei_2089 or Cbei_3331.
- atp [cytoplasm] + h2o [cytoplasm] + thr-L [extracellular] -> adp [cytoplasm] + h [cytoplasm] + pi [cytoplasm] + thr-L [cytoplasm]. L-threonine transport via ABC system, encoded by Cbei_1762 or Cbei_1767 or Cbei_2769 or Cbei_5042 or Cbei_1763 or Cbei_2768 or Cbei_5043 or Cbei_1764 or Cbei_2767 or Cbei_5044 or Cbei_1765 or Cbei_2766 or Cbei_5045 or Cbei_1766 or Cbei_2765 or Cbei_5046.

Genes: Cbei_0611, Cbei_0616, Cbei_0604, Cbei_0877, Cbei_1038, Cbei_1941, Cbei_2091, Cbei_3332, Cbei_0614, Cbei_0615, Cbei_0935, Cbei_1039, Cbei_1939, Cbei_1940, Cbei_2090, Cbei_3333, Cbei_0606, Cbei_0610, Cbei_0934, Cbei_1040, Cbei_1938, Cbei_2089, Cbei_3331, Cbei_1762, Cbei_1767, Cbei_2769, Cbei_5042, Cbei_1763, Cbei_2768, Cbei_5043, Cbei_1764, Cbei_2767, Cbei_5044, Cbei_1765, Cbei_2766, Cbei_5045, Cbei_1766, Cbei_2765, Cbei_5046